# SLC5A6 (solute carrier family 5 member 6)

Organism: Homo sapiens
Source: PhosphoSitePlus regulatory sites

Modified sites with a known effect (2):
- T78 phosphorylation: VALSLLAtFQSAVAI | domain SSF; TM | function: intracellular localization | note: membrane localization, biotin uptake | PMID 28052864
- T286 phosphorylation: QRYLSSRtEKAAVLS | domain SSF | function: activity, inhibited | note: biotin uptake inhibited | PMID 21570947

Protein type: Membrane protein, integral; Membrane protein, multi-pass; Transporter; Transporter, SLC family
UniProt: Q9Y289
